Reaction: retinal:oxygen oxidoreductase
KEGG reaction R08384

Equation
9-cis-Retinal + Oxygen + H2O <=> 9-cis-Retinoic acid + Hydrogen peroxide

Compounds
* H2O (C00001, H2O)
* Oxygen (C00007, O2)
* Hydrogen peroxide (C00027, H2O2)
* 9-cis-Retinoic acid (C15493, C20H28O2)
* 9-cis-Retinal (C16681, C20H28O)

Substrate-product pairs
* 9-cis-Retinoic acid / 9-cis-Retinal (RC00218)
* Oxygen / Hydrogen peroxide (RC02755)

Pathways
* Retinol metabolism (map00830)
* Metabolic pathways (map01100)

Enzymes
* aldehyde oxidase (EC 1.2.3.1)

Orthologs
* aldehyde oxidase (AOX, K00157): human AOX1
